# LTN1
Type: protein
Organism: Homo sapiens
Identifier: O94822
Protein name: E3 ubiquitin-protein ligase listerin

Targets:
- LTN1 is a component of RQC complex (complex). PMID 28528489
- LTN1 down-regulates the activity of RPS6KA1 by ubiquitination. PMID 29540532